Reactive oxygen species- (ROS-) mediated inhibition of glycolysis reroutes flux into the oxidative arm of the pentose phosphate pathway
Association of Glycemic Indices (Hyperglycemia, Glucose Variability, and Hypoglycemia) with Oxidative Stress and Diabetic Complications. Eleftheria Papachristoforou, et al. J Diabetes Res. 2020;2020:7489795. PMC7585656, Figure 1

Reactive oxygen species- (ROS-) mediated inhibition of glycolysis reroutes flux into the oxidative arm of the pentose phosphate pathway. The enzymes inhibited by ROS are shown. ROS inhibits phosphofructokinase 1 (PFK1) and inactivates glyceraldehyde 3-phosphate dehydrogenase (GAPDH) and the pyruvate kinase isoform PKM2 by directly targeting cysteine residues. Thus, this glycolytic inhibition promotes flux into the oxidative pentose phosphate pathway (PPP) to produce NADPH and fuel cellular antioxidant systems (for example NADPH is consumed by glutathione reductase (GSR) to recycle oxidized glutathione (GSSG)). PKM2 inhibition is unique in that it allows for a diversion of flux into the serine synthesis pathway. Serine not only contributes to the synthesis of macromolecules but is also a precursor for glutathione (GSH). Serine synthesis is activated by a buildup of 2-phosphoglycerate (2PG), which prevents 3-phosphoglycerate- (3PG-) induced inhibition of the oxidative pentose phosphate arm. PPP: pentose phosphate pathway; HK: hexokinase; G6PD: glucose-6 phosphate dehydrogenase; PGD: phosphogluconate dehydrogenase; G6P: glucose-6-phosphate; Ru5P: ribulose-5-phosphate; F6P: fructose-6-phosphate; NADPH: nicotinamide adenine dinucleotide phosphate; PFK1: phosphofructokinase 1; F1,6 BP: fructose 1,6 bisphosphate; DHAP: dihydroxyacetone phosphate, TPI: tirose phosphate isomerase; G3P: glyceraldehyde-3-Phosphate; GAPDH: glyceraldehyde-3 phosphate dehydrogenase; 1,3 BPG: 1,3-bisphosphoglycerate; 3 PG: 3-phosphoglycerate; 2-PG: 2-phosphoglycerate; PEP: phosphoenolpyruvate; PYR: pyruvate; PKM2: pyruvate kinase isoform M2; PHGDH: 3-phosphoglycerate dehydrogenase; ROS: reactive oxygen species; GSSG: glutathione disulfide (oxidized glutathione); GSR: glutathione reductase; GSH: glutathione (reduced glutathione); SER: serine.

Automatic matches of the figure's words to Homo sapiens gene names (unchecked): PGD, G6PD, GSR, GAPDH
